Reaction: 1-deoxy-L-glycero-tetrulose 4-phosphate (MNXM1102295) [side 1] = 1-deoxy-L-glycero-tetrulose 4-phosphate (MNXM1102295) [side 2]
Mass and charge balanced. Transport between compartments.

The same reaction in each source database:
- ModelSEED: 3-4-dihydroxy-2-butanone4-phosphate [inside] = 3-4-dihydroxy-2-butanone4-phosphate [outside]

Names: 3,4-Dihydroxy-2-butanone 4-phosphate transporter

Source identifiers: ModelSEED rxn13779
MetaNetX MNXR137713
